Organism: Novosphingobium aromaticivorans (strain ATCC 700278 / DSM 12444 / CCUG 56034 / CIP 105152 / NBRC 16084 / F199)

Sub-pathway: O-acetyl-L-homoserine from L-homoserine
Step 1 of 1: Homoserine O-acetyltransferase, gene metAA (Saro_0684), UniProt Q2GAJ2, EC 2.3.1.31
  L-homoserine + acetyl-CoA = O-acetyl-L-homoserine + CoA [RHEA:13701] PMID:28581482
  Location: Cytoplasm
  Evidence for the pathway: by sequence model

Pathway: L-methionine biosynthesis via de novo pathway (amino-acid biosynthesis) in Novosphingobium aromaticivorans (strain ATCC 700278 / DSM 12444 / CCUG 56034 / CIP 105152 / NBRC 16084 / F199).
